L-tryptophan biosynthesis in Teredinibacter turnerae (strain ATCC 39867 / T7901)

Class: Amino-acid biosynthesis

Sub-pathway: L-tryptophan from chorismate
Step 2 of 5: Anthranilate phosphoribosyltransferase, gene trpD (TERTU_3128), UniProt C5BPA3, EC 2.4.2.18
  N-(5-phospho-beta-D-ribosyl)anthranilate + diphosphate = 5-phospho-alpha-D-ribose 1-diphosphate + anthranilate [RHEA:11768]
  Cofactors: Mg(2+)
  Evidence for the pathway: by sequence model
